Guyton Model: muscle_autoregulatory_local_blood_flow_control (CellML model, repository biosimulations/biosimulations-physiome)

Publication: PMID 4334846

This is a CellML 1.1 version of the Muscle Blood Flow Control Module of the Guyton Circulation model. To run, click on "Solve using OpenCell" and all dependent files and components will be imported. To run offline, please download all files from the workspace into the same directory and open "M_blood_flow_parent.cellml" in OpenCell.
This CellML model has been validated. Due to the differences between procedural code (in this case C-code) and declarative languages (CellML), some aspects of the original model were not able to be encapsulated by the CellML model (such as the damping of variables). This may effect the transient behaviour of the model, however the steady-state behaviour would remain the same. The equations in this file and the steady-state output from the model conform to the results from the MODSIM program.
Arthur Guyton (1919-2003) was an American physiologist who became famous for his 1950s experiments in which he studied the physiology of cardiac output and its relationship with the peripheral circulation. The results of these experiments challenged the conventional wisdom that it was the heart itself that controlled cardiac output. Instead Guyton demonstrated that it was the need of the body tissues for oxygen which was the real regulator of cardiac output. The "Guyton Curves" describe the relationship between right atrial pressures and cardiac output, and they form a foundation for understanding the physiology of circulation.
The Guyton model of fluid, electrolyte, and circulatory regulation is an extensive mathematical model of human circulatory physiology, capable of simulating a variety of experimental conditions, and contains a number of linked subsystems relating to circulation and its neuroendocrine control.
This is a CellML translation of the Guyton model of the regulation of the circulatory system. The complete model consists of separate modules each of which characterise a separate physiological subsystems. The Circulation Dynamics is the primary system, to which other modules/blocks are connected. The other modules characterise the dynamics of the kidney, electrolytes and cell water, thirst and drinking, hormone regulation, autonomic regulation, cardiovascular system etc, and these feedback on the central circulation model. The CellML code in these modules is based on the C code from the programme C-MODSIM created by Dr Jean-Pierre Montani.
The circulatory system is divided into three separate parts for blood flow control:(1) the kidneys which are presented in an entirely separate CellML model; (2) non-muscle local blood flow control; and (3) muscle local blood flow control. This particular CellML model describes muscle autoregulatory local blood flow control. Autoregulation in the muscles is similar to that in the non-muscle tissues except that only two parallel autoregulatory circuits are given. One of these is an extremely short-term autoregulatory circuit that allows rapid adjustment of muscle blood flow to muscle metabolism during muscle activity, and the other is a very long-term autoregulatory circuit.
There are several publications referring to the Guyton model. One of these papers is cited below:
Circulation: Overall Regulation, A.C. Guyton, T.G. Coleman, and H.J. Granger, 1972, Annual Review of Physiology , 34, 13-44. PubMed ID: 4334846

Component input_values
  values: PMO = 38.0666 mmHg